Dual role of p53 in regulating ferroptosis
Ferroptosis reshapes the tumor immune microenvironment: molecular mechanisms, immune regulation, and therapeutic synergistic strategies. Zhuangwei Lv, et al. Front Immunol. 2026 Feb 27;17(NA). PMC12982389, F5

The dual role of p53 in regulating ferroptosis. p53 exerts opposing effects on ferroptosis through distinct molecular mechanisms. On one hand, it can promote ferroptotic cell death by repressing the expression of SLC7A11 and cystathionine beta-synthase (CBS), or alternatively by activating the expression of SAT1 and GLS2. Conversely, p53 can suppress ferroptosis through alternative pathways, either by inhibiting DPP4 activity or via the induction of CDKN1A/p21 and Parkin expression

Text mining of the figure suggests these Homo sapiens genes: SLC7A11, GPX4, USP7, CBS, ALOX15, GLS2, DPP4, NOX1
